Regulation of synaptic transmission by IQSEC2 in a GEF activity-independent manner (Hsap)
GO-CAM causal activity model. Organism: Homo sapiens.

Activities in causal order:
1. protein-macromolecule adaptor activity, enabled by IQSEC2 [direct assay: PMID 41123449]
   input: DLG4 [PMID 27009485]
   occurs in: postsynaptic density [PMID 38200111]
   part of: regulation of AMPA glutamate receptor clustering (part of regulation of postsynaptic density assembly (part of positive regulation of synaptic transmission)) [PMID 27009485]
   small-molecule activator (+): calcium(2+)
   directly positively regulates (+) step 2 (DLG4 structural constituent of postsynaptic density) [direct assay: PMID 41123449]
2. structural constituent of postsynaptic density, enabled by DLG4 [sequence similarity: GO_REF:0000024]
   occurs in: postsynaptic density [GO_REF:0000024]
   part of: positive regulation of synaptic transmission [GO_REF:0000024]

Gene products: DLG4, IQSEC2